Automatic matches of the figure's words to Homo sapiens gene names (unchecked): TCFL5, CUX1, NPPA, ACAT1, MAT1A, CHPT1, DHDDS, ACSM3, PEMT, MUC1, PC, CPT2

Caption: Schematic representations of traced phospholipid biosynthetic pathways in this study. Selected PC and PE biosynthetic pathways relevant to this study were obtained from the literature and the KEGG Pathway Database (https://www.kegg.jp/kegg/pathway.html; 15 January 2021). The deuterated tracers (D4-ethanolamine, D3-methionine, and D9-choline) used to substitute their hydrogenated counterparts in cell culture media are circled and the pathways they participate in are detailed. D4-ethanolamine traces the CDP-ethanolamine pathway (A); D9-choline can be used to trace the CDP-choline pathway (B). Notably, the supplementation of D9-choline can also give rise to D3-methionine, via betaine aldehyde and betaine [,,], as shown in panel (B). D3-methionine traces the PEMT pathway and can produce D3, D6, and D9 PC and LPC species (C). EK: ethanolamine kinase; ET: CTP:phosphoethanolamine cytidylyltransferase; EPT: CDP-ethanolamine:1,2-diacylglycerol ethanolaminephosphotransferase; PEMT: phosphatidylethanolamine N-methyltransferase; CK: choline kinase; CT: CTP:phosphocholine cytidylyltransferase; CPT: CDP-choline:1,2-diacylglycerol cholinephosphotransferase; SAMe: S-adenosyl-L-methionine; MAT: methionine adenosyltransferase.
Paper: Stable Isotopic Tracer Phospholipidomics Reveals Contributions of Key Phospholipid Biosynthetic Pathways to Low Hepatocyte Phosphatidylcholine to Phosphatidylethanolamine Ratio Induced by Free Fatty Acids. Kang-Yu Peng, et al. Metabolites. 2021 Mar;11(3):188. PMC8004269, F3a
Pathway figure: Stable Isotopic Tracer Phospholipidomics Reveals Contributions of Key Phospholipid Biosynthetic Pathways to Low Hepatocyte Phosphatidylcholine to Phosphatidylethanolamine Ratio Induced by Free Fatty Acids
